Pathway figure: Proteomic characterization of epicardial-myocardial signaling reveals novel regulatory networks including a role for NFKB in epicardial EMT
Paper: Proteomic characterization of epicardial-myocardial signaling reveals novel regulatory networks including a role for NF-κB in epicardial EMT. Yanyang Li, et al. PLoS One. 2017;12(3):e0174563. PMC5373538, F2
Candidate Homo sapiens genes, from OCR of the figure and alias matching: PTPRK, PXDN, PTPRS, PNOC, PTX3, AIMP1, TGFB2, CD99, NAMPT, TGFBI, BPI

Caption: Ingenuity Pathway Analysis was utilized to generate network connections of the EHE secretome. In the depicted network NF-κB was identified as a central node. Nodes are depicted as molecule names over shapes. Shaded shapes represent focus molecules and open shapes represent molecules were not present in our dataset but placed by IPA due to their connections to the focus molecules. Single lines represent protein—protein interactions and arrows indicate regulatory relationship(s) between connected molecules. Solid lines denote a direct relationship between gene products while dotted lines indicate an indirect relationship. TGFβ (circle) and NF-κB (square) connectivity nodes are marked.
